Organism: Symbiobacterium thermophilum (strain DSM 24528 / JCM 14929 / IAM 14863 / T)

Sub-pathway: glycine from L-serine
Step 1 of 1: Serine hydroxymethyltransferase, gene glyA (STH1917), UniProt Q67N41, EC 2.1.2.1
  (6R)-5,10-methylene-5,6,7,8-tetrahydrofolate + glycine + H2O = (6S)-5,6,7,8-tetrahydrofolate + L-serine [RHEA:15481]
  Cofactors: pyridoxal 5'-phosphate
  Location: Cytoplasm
  Evidence for the pathway: by sequence model

Pathway: glycine biosynthesis (amino-acid biosynthesis) in Symbiobacterium thermophilum (strain DSM 24528 / JCM 14929 / IAM 14863 / T).
